SFXN1: innate immunity interactions
Curated in InnateDB. Organism: Homo sapiens.

RNF2 (RING1B) physically associates with SFXN1 (physical association). anti bait coimmunoprecipitation, epithelial cell, prostate gland, PMID 24457600